Caption: Overview of the biosynthetic pathway of carotenoids in macroalgae and plants. CrtE: geranylgeranyl pyrophosphate synthase; CrtB: phytoene synthase; CrtP: phytoene dehydrogenase; CrtQ: zeta-carotene desaturase; CrtG: carotenoid C2-hydroxylase; CrtH: prolycopene isomerase; CrtISO: carotene cis-trans isomerase; CrtW: β-carotene ketolase; CrtL-e: lycopene ε-cyclase; CrtL-b: lycopene β-cyclase; CrtR-b2: β-carotene hydroxylase; crtO: glycosyl-4,4′-diaponeurosporenoate acyltransferase; Vde: violaxanthin de-epoxidase; Zep: zeaxanthin epoxidase; Nsy: neoxanthin synthase
Paper: Metabolite Profiling of Macroalgae: Biosynthesis and Beneficial Biological Properties of Active Compounds. Maria Carpena, et al. Mar Drugs. 2024 Oct;22(10). PMC11509156, F4
Pathway figure: Biosynthetic pathway of carotenoids in macroalgae and plants
